Possible Homo sapiens genes, matched automatically to the figure's text: MIR634, PRXL2A, KEAP1, TUG1, H19, NRAL

Caption: Interplay between ROS and ncRNAs in regulating Nrf-2 pathway. The interaction between ncRNAs and ROS displays a crucial role for both positive or negative regulation of the Nrf-2 pathway which contributing to the cancer hallmark “resisting cell death”
Paper: Revisiting cancer hallmarks: insights from the interplay between oxidative stress and non-coding RNAs. Li Zhou, et al. Mol Biomed. 2020 Dec;1:4. PMC8603983, F3
Pathway figure: Revisiting cancer hallmarks: insights from the interplay between oxidative stress and non-coding RNAs
